A lipid-related gene of Arabidopsis thaliana (LIPID MAPS Proteome Database).

EC Number: 2.1.1.103
Summary: Arabidopsis thaliana N-methyltransferase-like protein mRNA. Reduce transmission through pollen.
Catalytic Activity: S-adenosyl-L-methionine + ethanolamine phosphate = S-adenosyl-L-homocysteine + N-methylethanolamine phosphate. {ECO:0000255 PROSITE-ProRule:PRU00915}.
Disruption Phenotype: Altered root development due to defect in primary root elongation and root epidermal cell development. {ECO:0000269 PubMed:15295103}.
Function: Catalyzes N-methylation of phosphoethanolamine, phosphomonomethylethanolamine and phosphodimethylethanolamine, the three methylation steps required to convert phosphoethanolamine to phosphocholine. Required for root system development and epidermal cell integrity through its role in choline and phospholipid metabolism. {ECO:0000269 PubMed:15295103}.
Pathway: Phospholipid metabolism; phosphatidylcholine biosynthesis; phosphocholine from phosphoethanolamine: step 1/1.
Similarity: Belongs to the class I-like SAM-binding methyltransferase superfamily. PEAMT family. {ECO:0000255 PROSITE- ProRule:PRU00915}.
Subcellular Location: Cytoplasm {ECO:0000305}.
KEGG pathways: Glycerophospholipid metabolism
BioCyc pathways: phosphatidylcholine biosynthesis III; phosphatidylcholine biosynthesis IV; superpathway of phosphatidylcholine biosynthesis
GO function: methyltransferase activity (ISS); phosphoethanolamine N-methyltransferase activity (IGI)
GO process: choline biosynthetic process (IMP); phosphatidylcholine biosynthetic process (IGI); pollen development (IMP); pollen tube growth (IMP); pollen tube guidance (IMP); post-embryonic root development (IMP); unidimensional cell growth (IMP)
GO component: cytoplasm (ISS); cytosol (IDA)
Domains: Methyltransferase type 11; Phosphoethanolamine N-methyltransferase; S-adenosyl-L-methionine-dependent methyltransferase

Together, these records describe XPL1, phosphoethanolamine N-methyltransferase 1 (Arabidopsis thaliana).